Enzyme: Transferred to
EC 3.1.4.25
